# SMC1A
Organism: Homo sapiens

Complexes listed under this subunit:
- RAD21, SMC1A, NIPBL, STAG1, SMC3 [PDB; PDB:6wg3]
- RAD21, SMC1A, NIPBL, STAG2, SMC3, MAU2 [KEGG-MEDICUS]
- RAD21, SMC1A, NIPBL, STAG1, SMC3, MAU2 [KEGG-MEDICUS]
- HT_SC_Cluster143: RAD21, SMC1A, SMC1B, SMC3 [Compleat]
- RAD21, CTCF, SMC1A, NIPBL, STAG1, SMC3 [PDB; PDB:7w1m]
- RAD21, SMC1A, NIPBL, SMC3 [Havugimana2012, PDB; PDB:6wge]
- Cohesin complex: RAD21, SMC1A, STAG1, STAG3, SMC3 [SIGNOR]
- RAD21L Cohesin complex: SMC1A, RAD21L1, STAG3, SMC3 [SIGNOR]
- meiotic cohesin complex: REC8, SMC1A, SMC1B, RAD21L1, STAG3, SMC3 [Compleat]
- Cohesin complex: RAD21, SMC1A, STAG2, STAG1, SMC3 [KEGG-MEDICUS, SIGNOR, SPIKE]
- MDC1-p53BP1-SMC1 complex: TP53BP1, MDC1, SMC1A [CORUM, Compleat; PMID 12607005]
- DDX11-RAD21-SMC1A-SMC3 complex: RAD21, SMC1A, DDX11, SMC3 [CORUM; PMID 17105772]
- Smcb-Smcd-PW29 complex: RAD21, SMC1A, SMC3 [Compleat, PDB; PMID 10375619; PDB:8p0a, PDB:8pq5]
- nuclear cohesin complex: RAD21, SMC1A, STAG2, SMC1B, STAG1, STAG3, SMC3 [Compleat; PMID 9990856]
- Sororin-cohesin complex: RAD21, SMC1A, PDS5A, CDCA5, PDS5B, SMC3 [CORUM, Compleat; PMID 15837422]
- SMC1-SMC3 complex: SMC1A x6, SMC3 x6 [CORUM, Compleat, PDB, hu.MAP2; PMID 9789013; PDB:6wg6, PDB:6wg4]
- RAD21 x2, SMC1A x2 [PDB; PDB:8roc, PDB:8rog, PDB:8ro6, PDB:8roe, PDB:8ro8, PDB:8rof, PDB:8rod, PDB:8ro9]
- Cohesin complex: RAD21, SMC1A, STAG1 x2, SMC3 [CORUM, Compleat, ComplexPortal, SIGNOR; PMID 10931856, 11076961, 32409525, 14755292, 11250156]
- Cohesin-SA2 complex: RAD21, SMC1A, STAG2, SMC3 [CORUM, Compleat, ComplexPortal; PMID 30479058, 10931856, 32409525, 11076961, 14755292, 11250156]